ACO2: innate immunity interactions
Curated in InnateDB. Organism: Homo sapiens.

- APP physically associates with ACO2 (physical association). protein array, PMID 21832049
- CDK2 physically associates with ACO2 (physical association). coimmunoprecipitation, embryonic stem cell line, PMID 21319273